Regulon: UreR regulon
Organism: Burkholderia phymatum STM815
Source: RegPrecise 3
Regulator type: Transcription factor
Size: 4 genes in 2 operons
Method: comparative genomics reconstruction; positions are relative to the first gene's start codon
Regulator family: GntR/Others
Regulator locus tag: Bphy_2597
Regulog: UreR - Burkholderia

Regulated operons:
Operon ureR
  Sites: ACCGGTCTGACCAGT at -195 (score 5.7); GCTGGTCTGACCGGC at -112 (score 5.1); ACTGGTCAGACCGCA at -34 (score 5)
  ureR (Bphy_2597): Transcriptional regulator, GntR family
Operon dctA-allH-ureH
  Sites: TGCGGTCTGACCAGT at -232 (score 5); GCCGGTCAGACCAGC at -154 (score 5.1); ACTGGTCAGACCGGT at -71 (score 5.7)
  dctA (Bphy_2596): C4-dicarboxylate transport protein
  allH (Bphy_2595): Allantoicase (EC 3.5.3.4)
  ureH (Bphy_2594): Ureidoglycolate hydrolase (EC 3.5.3.19)
